One subsystem of iHN637, a genome-scale metabolic model of Clostridium ljungdahlii DSM 13528: 4 reactions and 1 gene.

reaction | equation | compartment | EC | gene rule | PMID
Cytidine kinase (GTP) | Cytidine + GTP => CMP + GDP + H+ | cytosol | 2.7.1.48, 2.7.1.213 | CLJU_RS01390 | -
Uridine kinase (GTP:Uridine) | GTP + Uridine => GDP + H+ + UMP | cytosol | 2.7.1.48 | CLJU_RS01390 | -
Uridine kinase (ITP:Uridine) | ITP + Uridine => H+ + IDP + UMP | cytosol | 2.7.1.48 | CLJU_RS01390 | -
Uridine kinase  ATPUridine | ATP + Uridine => ADP + H+ + UMP | cytosol | 2.7.1.48, 2.7.1.213 | CLJU_RS01390 | -

Subsystem: Nucleotide Salvage Pathway